A compound

[Properties]
Formula: C5H9NO4
Exact mass: 147.0532
Mol weight: 147.13

[Reactions]
L-Glutamate <=> this compound (R10153, EC 5.4.3.9)

Name of this compound: 3-Aminopentanedioate
KEGG compound C05574
Also called: Isoglutamate; Isoglutamic acid; 3-Aminopentanedioic acid

[Cross-references]
PubChem: 7900
ChEBI: 28791
PDB-CCD: B3D[PDBj]
NIKKAJI: J80.351K
